A KEGG module

[Reaction steps]
(1) L-2-Aminoadipate + L-Valine + L-Cysteine => delta-(L-2-Aminoadipyl)-L-cysteinyl-D-valine. L-2-Aminoadipate + L-Valine + L-Cysteine + 3 ATP + H2O <=> delta-(L-2-Aminoadipyl)-L-cysteinyl-D-valine + 3 AMP + 3 Diphosphate (R04870, EC 6.3.2.26); catalysed by N-(5-amino-5-carboxypentanoyl)-L-cysteinyl-D-valine synthase (PCBAB, K12743).
(2) delta-(L-2-Aminoadipyl)-L-cysteinyl-D-valine => Isopenicillin N. delta-(L-2-Aminoadipyl)-L-cysteinyl-D-valine + Oxygen <=> Isopenicillin N + 2 H2O (R04872, EC 1.21.3.1); catalysed by isopenicillin-N synthase (PCBC, K04126).
(3) Isopenicillin N => Penicillin N. Isopenicillin N <=> Penicillin N (R04147, EC 5.1.1.17); catalysed by isopenicillin-N epimerase (cefD, K04127).
(4) Penicillin N => Deacetoxycephalosporin C. Penicillin N + 2-Oxoglutarate + Oxygen <=> Deacetoxycephalosporin C + Succinate + CO2 + H2O (R05301, EC 1.14.20.1); catalysed by deacetoxycephalosporin-C synthase (cefE, K12744).
(5) Deacetoxycephalosporin C => Deacetylcephalosporin C. Deacetylcephalosporin C + Succinate + CO2 <=> Deacetoxycephalosporin C + 2-Oxoglutarate + Oxygen (R05229, EC 1.14.11.26); catalysed by deacetoxycephalosporin-C hydroxylase (cefF, K12745).
(6) Deacetylcephalosporin C => O-Carbamoyl-deacetylcephalosporin C. Deacetylcephalosporin C + Carbamoyl phosphate <=> O-Carbamoyl-deacetylcephalosporin C + Orthophosphate (R05230, EC 2.1.3.7); catalysed by hydroxymethyl cephem carbamoyltransferase (cmcH, K04128).
(7) O-Carbamoyl-deacetylcephalosporin C => 7a-Hydroxy-O-carbamoyl-deacetylcephalosporin C. O-Carbamoyl-deacetylcephalosporin C + 2-Oxoglutarate + Oxygen <=> 7a-Hydroxy-O-carbamoyl-deacetylcephalosporin C + Succinate + CO2 (R05302).
(8) 7a-Hydroxy-O-carbamoyl-deacetylcephalosporin C => Cephamycin C. Cephamycin C + S-Adenosyl-L-homocysteine <=> 7a-Hydroxy-O-carbamoyl-deacetylcephalosporin C + S-Adenosyl-L-methionine (R05303); catalysed by cephamycin C biosynthesis protein (cmcI, K18062).

[Required orthologs, block by block]
(1) N-(5-amino-5-carboxypentanoyl)-L-cysteinyl-D-valine synthase (PCBAB, K12743)
(2) isopenicillin-N synthase (PCBC, K04126)
(3) isopenicillin-N epimerase (cefD, K04127)
(4) deacetoxycephalosporin-C synthase (cefE, K12744)
(5) deacetoxycephalosporin-C hydroxylase (cefF, K12745)
(6) hydroxymethyl cephem carbamoyltransferase (cmcH, K04128)
(7) cephamycin C biosynthesis protein (cmcI, K18062)
(8) cephamycin C biosynthesis protein (cmcJ, K18063)

[Logical definition]
K12743 K04126 K04127 K12744 K12745 K04128 K18062 K18063

Name of this module: Cephamycin C biosynthesis, aminoadipate + cycteine + valine => cephamycin C
KEGG module M00673
Class: Pathway modules > Biosynthesis of other secondary metabolites > Biosynthesis of beta-lactams

[Pathways]
* Penicillin and cephalosporin biosynthesis (map00311)
* Metabolic pathways (map01100)
* Biosynthesis of secondary metabolites (map01110)
